Pentose phosphate pathway in Streptococcus pyogenes serotype M28 (strain MGAS6180)

Class: Carbohydrate degradation

Sub-pathway: D-ribose 5-phosphate from D-ribulose 5-phosphate (non-oxidative stage)
Step 1 of 1: Ribose-5-phosphate isomerase A, gene rpiA (M28_Spy0675), UniProt Q48U18, EC 5.3.1.6
  aldehydo-D-ribose 5-phosphate = D-ribulose 5-phosphate [RHEA:14657]
  Evidence for the pathway: by sequence model

Sub-pathway: D-glyceraldehyde 3-phosphate and beta-D-fructose 6-phosphate from D-ribose 5-phosphate and D-xylulose 5-phosphate (non-oxidative stage)
Step 2 of 3: Transaldolase, gene tal (M28_Spy1419), UniProt Q48RY1, EC 2.2.1.2
  D-sedoheptulose 7-phosphate + D-glyceraldehyde 3-phosphate = D-erythrose 4-phosphate + beta-D-fructose 6-phosphate [RHEA:17053]
  Location: Cytoplasm
  Function: Transaldolase involved in the non-oxidative phase in the pentose phosphate pathway. Catalyzes the reversible conversion of sedoheptulose-7-phosphate and D-glyceraldehyde 3-phosphate into erythrose-4-phosphate and beta-D-fructose 6-phosphate. Transaldolase is important for the balance of metabolites in the pentose-phosphate pathway.
  Evidence for the pathway: by sequence model
